Reaction: 4-HMA-SibE-Proteins (MNXM1091472) + NADH (MNXM10) + O2 (MNXM735438) = O-[S-3,5-dihydroxy-4-methylanthranilyl]serine residue (MNXM163538) + NAD(+) (MNXM8) + H2O (WATER)
Mass and charge balanced.
Compounds:
- 4-HMA-SibE-Proteins (MNXM1091472; seedM:cpd37139), C22H33N4O10PS*2, charge 0, SMILES [*][NH2+][C@@H](COP(=O)([O-])OCC(C)(C)[C@@H](O)C(=O)NCCC(=O)NCCSC(=O)C1=CC=C(C)C(O)=C1N)C([*])=O
- NADH (MNXM10; chebi:57945), C21H27N7O14P2, charge -2, SMILES NC(=O)C1=CN([C@@H]2O[C@H](COP(=O)([O-])OP(=O)([O-])OC[C@H]3O[C@@H](N4C=NC5=C4N=CN=C5N)[C@H](O)[C@@H]3O)[C@@H](O)[C@H]2O)C=CC1
- O2 (MNXM735438; chebi:15379), O2, charge 0, SMILES O=O
- O-[S-3,5-dihydroxy-4-methylanthranilyl]serine residue (MNXM163538; chebi:131913), C22H32N4O11PS*2, charge -1, SMILES [*]N[C@@H](COP(=O)([O-])OCC(C)(C)[C@@H](O)C(=O)NCCC(=O)NCCSC(=O)C1=C(N)C(O)=C(C)C(O)=C1)C([*])=O
- NAD(+) (MNXM8; chebi:57540), C21H26N7O14P2, charge -1, SMILES NC(=O)C1=CC=C[N+]([C@@H]2O[C@H](COP(=O)([O-])OP(=O)([O-])OC[C@H]3O[C@@H](N4C=NC5=C4N=CN=C5N)[C@H](O)[C@@H]3O)[C@@H](O)[C@H]2O)=C1
- H2O (WATER; mnx:WATER), H2O, charge 0, SMILES [H]O[H]

The same reaction in each source database:
- ModelSEED: NADH + O2 + H+ + 4-HMA-SibE-Proteins = H2O + NAD + 35-Di-OH-MA-SibE-Proteins

Names: 3-hydroxy-4-methyl-anthranilyl-[aryl-carrier protein] 5-monooxygenase
EC numbers: 1.14.13.223 (3-hydroxy-4-methyl-anthranilyl-[aryl-carrier protein] 5-monooxygenase)
Source identifiers: ModelSEED rxn45048
MetaNetX MNXR186073
